MNXR144092: alliin lyase

Reaction: 2-aminoprop-2-enoate (MNXM734499) + (E)-prop-1-en-1-SO-peroxol (MNXM8001) = S-1-propenyl-L-cysteine sulfoxide (MNXM739403)
Mass and charge balanced.
EC numbers: 4.4.1.4 (alliin lyase)

The same reaction in each source database:
- MetaCyc RXN-8909: (+)-trans-isoalliin => (E)-prop-1-en-1-SO-peroxol + 2-aminoprop-2-enoate
- Rhea 69348: S-1-propenyl-L-cysteine sulfoxide = (E)-prop-1-en-1-SO-peroxol + 2-aminoprop-2-enoate
- ModelSEED rxn47872: PRENSCO = Dehydroalanine + 1-propenylsulfenate
